ZBTB10: innate immunity interactions
Curated in InnateDB. Organism: Homo sapiens.

- ZBTB46 interacts with ZBTB10 (physical association). anti bait coimmunoprecipitation, epithelial cell, embryonic kidney cell line, PMID 26186194